Relations of Homo sapiens ZNF292 in Comparative Toxicogenomics Database, through Pathway Commons
Gene-to-gene relations here were derived automatically, often by joining two papers through a shared chemical. They need not mean that one gene acts on the other.

ZNF292 has its expression controlled by INS [PMID 28628672]; PPARA [PMID 19710929].
ZNF292 is affected by 2,3,7,8-tetrachlorodibenzodioxine [PMID 22298810]; 3-isobutyl-1-methyl-7H-xanthine [PMID 28628672]; Enterolactone [PMID 19167446]; FR900359 [PMID 37730182]; N(alpha)-methyl-L-tryptophan [PMID 31054353]; Resveratrol [PMID 19167446]; Silver [PMID 26014281]; aristolochic acid A [PMID 33212167]; benzo[a]pyrene diol epoxide I [PMID 20018196, 20382639]; bisphenol A [PMID 31601247]; bisphenol F [PMID 28628672]; butanal [PMID 26079696]; clorgyline [PMID 19691856]; cobalt dichloride [PMID 19376846, 22202117]; coumestrol [PMID 19167446]; cyclosporin A [PMID 25562108]; dexamethasone [PMID 28628672]; diethylstilbestrol [PMID 36621641]; dioxygen [PMID 25596134]; ethanol [PMID 23378141]; folic acid [PMID 23378141]; formaldehyde [PMID 20655997]; hydrogen peroxide [PMID 18951874]; indometacin [PMID 28628672]; leflunomide [PMID 28988120].
ZNF292 is affected by methyl methanesulfonate [PMID 23649840]; methylisothiazolinone [PMID 31629900]; methylmercury chloride [PMID 28001369]; nickel dichloride [PMID 17312168, 21455298]; perfluorooctane-1-sulfonic acid [PMID 27153767]; pirinixic acid [PMID 19710929]; sodium arsenite [PMID 29301061]; sunitinib [PMID 31533062]; valproic acid [PMID 23179753, 24935251, 25192806, 25979313, 27188386, 28001369]; zinc dichloride [PMID 22202117].